A compound

[Classification]
Endocrine disrupting compounds > Pesticides and herbicides > Organochlorine pesticides
Pesticides > Obsolete pesticides > Insecticides > Organochlorine insecticides

Name of this compound: Toxaphene
KEGG compound C15470
Also called: Camphechlor

[Cross-references]
CAS: 8001-35-2
PubChem: 17396467
NIKKAJI: J627K
